Organism: Bacillus subtilis (strain 168)

Member: Elongation factor P, gene efp (BSU24450), UniProt P49778
  Location: Cytoplasm
  Function: Involved in peptide bond synthesis. Stimulates efficient translation and peptide-bond synthesis on native or reconstituted 70S ribosomes in vitro. Probably functions indirectly by altering the affinity of the ribosome for aminoacyl-tRNA, thus increasing their reactivity as acceptors for peptidyl transferase (By similarity).
  Function: Plays a role in sporulation.

Pathway: polypeptide chain elongation (protein biosynthesis) in Bacillus subtilis (strain 168).
